ADAM23: innate immunity interactions
Curated in InnateDB. Organism: Homo sapiens.

- ADAM23 physically associates with PRNP (PRPc) (physical association). coimmunoprecipitation, epithelial cell, embryonic kidney cell line, PMID 19477226
- ADAM23 physically associates with PRNP (PRPc) (physical association). pull down, epithelial cell, embryonic kidney cell line, PMID 19477226